Characterised fungal biosynthetic genes: rugulosin A (FunBGCs)

Organism: Talaromyces sp. YE3016

Genes, in cluster order
- rugI (QZS37289.1): transcription factor RugI

References: PMID 34432466